Reaction catalysed:
- methylarsonate + 2 glutathione + H(+) = methylarsonous acid + glutathione disulfide + H2O
Rhea reactions: methylarsonate + 2 glutathione + H(+) = methylarsonous acid + glutathione disulfide + H2O (RHEA:15969)

Swiss-Prot proteins (11 in 7 organisms):
- Aplysia californica (California sea hare): P81124
- Caenorhabditis briggsae: gsto-2 (A8XT16)
- Caenorhabditis elegans: gsto-1 (P34345), gsto-2 (P34277)
- Homo sapiens (Human): GSTO1 (P78417), GSTO2 (Q9H4Y5)
- Mus musculus (Mouse): Gsto1 (O09131), Gsto2 (Q8K2Q2)
- Rattus norvegicus (Rat): Gsto1 (Q9Z339), Gsto2 (Q6AXV9)
- Sus scrofa (Pig): GSTO1 (Q9N1F5)

This is EC 1.20.4.2, methylarsonate reductase.
Other names: MMA(V) reductase
Class: Oxidoreductases (EC 1.-.-.-) > Acting on phosphorus or arsenic in donors (EC 1.20.-.-) > With disulfide as acceptor (EC 1.20.4.-)
Comments:
- The product, methylarsonite, is biologically methylated by EC 2.1.1.137 to form cacodylic acid.
- Formerly EC 1.97.1.7.
